saa (ZFIN:ZDB-GENE-040927-15)
Organism: Danio rerio
Type: Gene Ontology causal activity model

Annotated activities:
- saa acts causally upstream of or within neutrophil migration [mutant phenotype: PMID 24373309]
- saa acts causally upstream of or within response to bacterium [direct assay: PMID 17055441]